Pathway figure: Adipic acid bioconversion pathway and biosensor-guided directed evolution scheme
Paper: Biosensor-guided directed evolution of aldehyde dehydrogenase for improved adipic acid production from caprolactone. Haetsal Kim, et al. J Biol Eng. 2026;20(NA). PMC13130800, F1

Caption: Adipic acid bioconversion pathway and biosensor-guided directed evolution scheme. (A) Schematic diagram of the metabolic pathway for the conversion of ε-caprolactone to adipic acid. (B) Experimental workflow for biosensor-guided directed evolution of aldehyde dehydrogenase for adipic acid production
